Reaction class: C1d-C5a:C6a-*:C1a+C5a+O1a-C1a+C5a+O5a
KEGG reaction class RC03178 (atom-type changes at the reaction centre, the different atoms and the matched atoms)

[Substrate-product pairs]
* Diacetyl / (S)-2-Acetolactate

[Reactions]
* (S)-2-Acetolactate + Acceptor <=> Diacetyl + CO2 + Reduced acceptor (R10506)
